Text mining of the figure suggests these Homo sapiens genes: CAT, CBS, MPST

Caption: Hydrogen sulfide production pathways. The biosynthesis of hydrogen sulfide (H2S) involves the three enzymes, cystathionine β-synthetase (CBS), cystathionine γ-lyase (CSE), and 3-mercaptopyruvate sulfurtransferase (MPST). The process involving H2S production via CBS and CSE uses homocysteine and cysteine as substrates. The production of H2S via cysteine transaminase (CAT) and MPST uses cysteine and a keto-acid as substrates to form 3-mercaptopyruvate in the first step via CAT, followed by the synthesis of H2S from 3-mercaptopyruvate via MPST.
Paper: The Role of the Transsulfuration Pathway in Non-Alcoholic Fatty Liver Disease. Mikkel Parsberg Werge, et al. J Clin Med. 2021 Mar;10(5):1081. PMC7961611, F2
Pathway figure: Hydrogen sulfide production pathways
